Curated chemical-gene interactions, Comparative Toxicogenomics Database
Organism: Rattus norvegicus

The compound binds to protein:
- Ar (PMID 14565775)

Compound: di-n-butyl adipate (MeSH C045405)
